Pathway: enterobacterial common antigen biosynthesis
Organism: Salmonella paratyphi B (strain ATCC BAA-1250 / SPB7)

Class: Bacterial outer membrane biogenesis

Member: TDP-N-acetylfucosamine:lipid II N-acetylfucosaminyltransferase, gene wecF (SPAB_04872), UniProt A9MXG5, EC 2.4.1.325
  beta-D-ManNAcA-(1->4)-alpha-D-GlcNAc-di-trans,octa-cis-undecaprenyl diphosphate + dTDP-4-acetamido-4,6-dideoxy-alpha-D-galactose = alpha-D-FucNAc4-(1->4)-beta-D-ManNAcA-(1->4)-D-GlcNAc-undecaprenyl diphosphate + dTDP + H(+) [RHEA:28759]
  Location: Cell inner membrane; Peripheral membrane protein
  Function: Catalyzes the synthesis of Und-PP-GlcNAc-ManNAcA-Fuc4NAc (Lipid III), the third lipid-linked intermediate involved in ECA synthesis.
  Evidence for the pathway: by sequence model
Member: UDP-N-acetyl-D-mannosaminuronic acid transferase, gene wecG (SPAB_04874), UniProt A9MXG7, EC 2.4.1.180
  UDP-N-acetyl-alpha-D-mannosaminouronate + N-acetyl-alpha-D-glucosaminyl-di-trans,octa-cis-undecaprenyl diphosphate = beta-D-ManNAcA-(1->4)-alpha-D-GlcNAc-di-trans,octa-cis-undecaprenyl diphosphate + UDP + H(+) [RHEA:28366]
  Evidence for the pathway: by sequence model
Member: Probable ECA polymerase, gene wzyE (SPAB_04873), UniProt A9MXG6
  Location: Cell inner membrane; Multi-pass membrane protein
  Function: Probably involved in the polymerization of enterobacterial common antigen (ECA) trisaccharide repeat units.
  Evidence for the pathway: by sequence model
